# Triclocarban (USP/INN)
KEGG drug D06223
Also called: Trichlorocarbanilide

Properties
* Formula: C13H9Cl3N2O
* Exact mass: 313.9780
* Mol weight: 315.58

Efficacy
* Disinfectant

Classification
* Classification of Japanese OTC drugs > Agents for integumentary system > 54 Disinfectants (incl. special bandages)
* Risk category of Japanese OTC drugs > Third-class OTC drugs > Inorganic and organic chemicals > Triclocarban

Cross-references
* CAS: 101-20-2
* PubChem: 47207881
* PDB-CCD: 9EG[PDBj]
* LigandBox: D06223
* NIKKAJI: J60.108J
